Organism: Acidithiobacillus ferrooxidans (strain ATCC 23270 / DSM 14882 / CIP 104768 / NCIMB 8455) (Ferrobacillus ferrooxidans (strain ATCC 23270))

Sub-pathway: glycine from L-serine
Step 1 of 1: Serine hydroxymethyltransferase, gene glyA (AFE_0295), UniProt B7J439, EC 2.1.2.1
  (6R)-5,10-methylene-5,6,7,8-tetrahydrofolate + glycine + H2O = (6S)-5,6,7,8-tetrahydrofolate + L-serine [RHEA:15481]
  Cofactors: pyridoxal 5'-phosphate
  Location: Cytoplasm
  Evidence for the pathway: by sequence model

Pathway: glycine biosynthesis (amino-acid biosynthesis) in Acidithiobacillus ferrooxidans (strain ATCC 23270 / DSM 14882 / CIP 104768 / NCIMB 8455) (Ferrobacillus ferrooxidans (strain ATCC 23270)).
